# References for The Plant Defensin (Plant Defensin) Family (TC 1.C.45)

Broekaert, W.F., B.P.A. Cammue, M.F.C. De Bolle, K. Thevissen, G.W. De Samblanx and R.W. Osborn (1997). Antimicrobial peptides from plants. Crit. Rev. Plant. Sci. 16: 297-323.
Caldwell, J.E., F. Abildgaard, Z. Dzakula, D. Ming, G. Hellekant, and J.L. Markley. (1998). Solution structure of the thermostable sweet-tasting protein brazzein. Nat Struct Biol 5: 427-431.
Finkina, E.I., E.I. Shramova, A.A. Tagaev, and T.V. Ovchinnikova. (2008). A novel defensin from the lentil Lens culinaris seeds. Biochem. Biophys. Res. Commun. 371: 860-865.
Garcia-Olmedo, F., A. Molina, J.M. Alamillo and P. Rodriguez-Palenzuela (1998). Plant defense peptides. Biopolymers. 479-491.
González, R., K. Brokordt, C.B. Cárcamo, T. Coba de la Peña, D. Oyanedel, L. Mercado, and P. Schmitt. (2017). Molecular characterization and protein localization of the antimicrobial peptide big defensin from the scallop Argopecten purpuratus after Vibrio splendidus challenge. Fish Shellfish Immunol 68: 173-179.
Oomen, R.J., E. Séveno-Carpentier, N. Ricodeau, C. Bournaud, G. Conéjéro, N. Paris, P. Berthomieu, and L. Marquès. (2011). Plant defensin AhPDF1.1 is not secreted in leaves but it accumulates in intracellular compartments. New Phytol 192: 140-150.
Shafee, T.M., F.T. Lay, M.D. Hulett, and M.A. Anderson. (2016). The Defensins Consist of Two Independent, Convergent Protein Superfamilies. Mol Biol Evol 33: 2345-2356.
Shafee, T.M., F.T. Lay, T.K. Phan, M.A. Anderson, and M.D. Hulett. (2017). Convergent evolution of defensin sequence, structure and function. Cell Mol Life Sci 74: 663-682.
Yount, N.Y. and M.R. Yeaman. (2004). Multidimensional signatures in antimicrobial peptides. Proc. Natl. Acad. Sci. USA 101: 7363-7368.
Zhao, Q., Y.K. Chae, and J.L. Markley. (2002). NMR solution structure of ATTp, an Arabidopsis thaliana trypsin inhibitor. Biochemistry 41: 12284-12296.